inositol phosphate biosynthesis
Organism: Saccharomyces cerevisiae S288C
Type: Gene Ontology causal activity model
Gene products: ARG82, DDP1, IPK1, KCS1, PLC1, VIP1

Activities:
1. phosphatidylinositol-4,5-bisphosphate phospholipase C activity, enabled by PLC1 [automatically integrated combinatorial: GO_REF:0000123]
   water + 1-phosphatidyl-1D-myo-inositol 4,5-bisphosphate => hydron + 1,2-diacyl-sn-glycerol + 1D-myo-inositol 1,4,5-trisphosphate(6-) [GO_REF:0000123]
   occurs in: cytosol [GO_REF:0000123]
   part of: inositol phosphate biosynthetic process [GO_REF:0000123]

2. inositol-1,4,5-trisphosphate 6-kinase activity, enabled by ARG82 [automatically integrated combinatorial: GO_REF:0000123]
   1D-myo-inositol 1,4,5-trisphosphate(6-) + ATP(4-) => hydron + ADP(3-) + 1D-myo-inositol 1,4,5,6-tetrakisphosphate(8-) [GO_REF:0000123]
   occurs in: cytosol [GO_REF:0000123]
   part of: inositol phosphate biosynthetic process [GO_REF:0000123]

3. inositol-1,4,5-trisphosphate 6-kinase activity, enabled by ARG82 [automatically integrated combinatorial: GO_REF:0000123]
   ATP(4-) + 1D-myo-inositol 1,4,5,6-tetrakisphosphate(8-) => hydron + myo-inositol 1,3,4,5,6-pentakisphosphate + ADP(3-) [GO_REF:0000123]
   occurs in: cytosol [GO_REF:0000123]
   part of: inositol phosphate biosynthetic process [GO_REF:0000123]

4. inositol-1,4,5-trisphosphate 3-kinase activity, enabled by ARG82 [automatically integrated combinatorial: GO_REF:0000123]
   1D-myo-inositol 1,4,5-trisphosphate(6-) + ATP(4-) => hydron + ADP(3-) + 1D-myo-inositol 1,3,4,5-tetrakisphosphate(8-) [GO_REF:0000123]
   occurs in: cytosol [GO_REF:0000123]
   part of: inositol phosphate biosynthetic process [GO_REF:0000123]

5. inositol-1,4,5-trisphosphate 6-kinase activity, enabled by ARG82 [automatically integrated combinatorial: GO_REF:0000123]
   ATP(4-) + 1D-myo-inositol 1,3,4,5-tetrakisphosphate(8-) => hydron + myo-inositol 1,3,4,5,6-pentakisphosphate + ADP(3-) [GO_REF:0000123]
   occurs in: cytosol [GO_REF:0000123]
   part of: inositol phosphate biosynthetic process [GO_REF:0000123]

6. inositol pentakisphosphate kinase activity, enabled by KCS1 [automatically integrated combinatorial: GO_REF:0000123]
   myo-inositol 1,3,4,5,6-pentakisphosphate + ATP(4-) => ADP(3-) + 1D-myo-inositol bis(diphosphate) tetrakisphosphate [GO_REF:0000123]
   occurs in: cytosol [GO_REF:0000123]
   part of: inositol phosphate biosynthetic process [GO_REF:0000123]

7. inositol-1,3,4,5,6-pentakisphosphate 2-kinase activity, enabled by IPK1 [automatically integrated combinatorial: GO_REF:0000123]
   myo-inositol 1,3,4,5,6-pentakisphosphate + ATP(4-) => hydron + ADP(3-) + myo-inositol hexakisphosphate(12-) [GO_REF:0000123]
   occurs in: cytosol [GO_REF:0000123]
   part of: inositol phosphate biosynthetic process [GO_REF:0000123]

8. inositol pentakisphosphate kinase activity, enabled by ARG82 [automatically integrated combinatorial: GO_REF:0000123]
   myo-inositol 1,3,4,5,6-pentakisphosphate + ATP(4-) => 1D-myo-inositol bis(diphosphate) tetrakisphosphate + ADP(3-) [GO_REF:0000123]
   occurs in: cytosol [GO_REF:0000123]
   part of: inositol phosphate biosynthetic process [GO_REF:0000123]

9. inositol hexakisphosphate kinase activity, enabled by KCS1 [automatically integrated combinatorial: GO_REF:0000123]
   hydron + ATP(4-) + myo-inositol hexakisphosphate(12-) => hydron + ADP(3-) + 5-diphospho-1D-myo-inositol pentakisphosphate(13-) [GO_REF:0000123]
   occurs in: cytosol [GO_REF:0000123]
   part of: inositol phosphate biosynthetic process [GO_REF:0000123]

10. diphosphoinositol pentakisphosphate kinase activity, enabled by VIP1 [automatically integrated combinatorial: GO_REF:0000123]
   ATP(4-) + 5-diphospho-1D-myo-inositol pentakisphosphate(13-) => ADP(3-) + 5,6-bis(diphospho)-1D-myo-inositol tetrakisphosphate [GO_REF:0000123]
   occurs in: cytosol [GO_REF:0000123]
   part of: inositol phosphate biosynthetic process [GO_REF:0000123]

11. inositol hexakisphosphate kinase activity, enabled by VIP1 [automatically integrated combinatorial: GO_REF:0000123]
   ATP(4-) + myo-inositol hexakisphosphate(12-) => ADP(3-) + 4-diphospho-1D-myo-inositol pentakisphosphate [GO_REF:0000123]
   occurs in: cytosol [GO_REF:0000123]
   part of: inositol phosphate biosynthetic process [GO_REF:0000123]

12. 
   ATP(4-) + 4-diphospho-1D-myo-inositol pentakisphosphate => ADP(3-) + 5,6-bis(diphospho)-1D-myo-inositol tetrakisphosphate [GO_REF:0000123]
   occurs in: cytosol [GO_REF:0000123]
   part of: inositol phosphate biosynthetic process [GO_REF:0000123]

13. diphosphoinositol-polyphosphate diphosphatase activity, enabled by DDP1 [automatically integrated combinatorial: GO_REF:0000123]
   water + 5,6-bis(diphospho)-1D-myo-inositol tetrakisphosphate => hydrogenphosphate + 1-diphospho-1D-myo-inositol 2,3,4,5,6-pentakisphosphate [GO_REF:0000123]
   occurs in: cytosol [GO_REF:0000123]
   part of: inositol phosphate biosynthetic process [GO_REF:0000123]

14. diphosphoinositol-polyphosphate diphosphatase activity, enabled by DDP1 [automatically integrated combinatorial: GO_REF:0000123]
   water + 1-diphospho-1D-myo-inositol 2,3,4,5,6-pentakisphosphate => hydrogenphosphate + myo-inositol hexakisphosphate(12-) [GO_REF:0000123]
   occurs in: cytosol [GO_REF:0000123]
   part of: inositol phosphate biosynthetic process [GO_REF:0000123]